Variant: FGF23 gain of function mutation
KEGG variant 8074v2, Homo sapiens
Type: Gain of function
Gene: FGF23  fibroblast growth factor 23 precursor

[Variations]
mutations; OmimVar: 605380

[Networks]
Hormone/cytokine signaling (nt06325)

[Diseases]
Hypophosphatemic rickets (H00214)

[References]
Autosomal dominant hypophosphataemic rickets is associated with mutations in FGF23. Nat Genet 26:345-8 (2000) doi:10.1038/81664
